Pathway: LPS lipid A biosynthesis
Organism: Granulibacter bethesdensis (strain ATCC BAA-1260 / CGDNIH1)

Class: Bacterial outer membrane biogenesis

Member: Bifunctional protein GlmU, gene glmU (GbCGDNIH1_1239), UniProt Q0BSR5, EC 2.7.7.23, 2.3.1.157
  alpha-D-glucosamine 1-phosphate + acetyl-CoA = N-acetyl-alpha-D-glucosamine 1-phosphate + CoA + H(+) [RHEA:13725]
  N-acetyl-alpha-D-glucosamine 1-phosphate + UTP + H(+) = UDP-N-acetyl-alpha-D-glucosamine + diphosphate [RHEA:13509]
  Cofactors: Mg(2+)
  Location: Cytoplasm
  Function: Catalyzes the last two sequential reactions in the de novo biosynthetic pathway for UDP-N-acetylglucosamine (UDP-GlcNAc). The C-terminal domain catalyzes the transfer of acetyl group from acetyl coenzyme A to glucosamine-1-phosphate (GlcN-1-P) to produce N-acetylglucosamine-1-phosphate (GlcNAc-1-P), which is converted into UDP-GlcNAc by the transfer of uridine 5-monophosphate (from uridine 5-triphosphate), a reaction catalyzed by the N-terminal domain.
  Evidence for the pathway: by sequence model
Member: Lipid-A-disaccharide synthase, gene lpxB (GbCGDNIH1_1441), UniProt Q0BS63, EC 2.4.1.182
  a lipid X + a UDP-2-N,3-O-bis[(3R)-3-hydroxyacyl]-alpha-D-glucosamine = a lipid A disaccharide + UDP + H(+) [RHEA:67828]
  Evidence for the pathway: by sequence model
Member: UDP-3-O-acylglucosamine N-acyltransferase, gene lpxD (GbCGDNIH1_0942), UniProt Q0BTL2, EC 2.3.1.191
  a UDP-3-O-[(3R)-3-hydroxyacyl]-alpha-D-glucosamine + a (3R)-hydroxyacyl-[ACP] = a UDP-2-N,3-O-bis[(3R)-3-hydroxyacyl]-alpha-D-glucosamine + holo-[ACP] + H(+) [RHEA:53836]
  Function: Catalyzes the N-acylation of UDP-3-O-acylglucosamine using 3-hydroxyacyl-ACP as the acyl donor. Is involved in the biosynthesis of lipid A, a phosphorylated glycolipid that anchors the lipopolysaccharide to the outer membrane of the cell.
  Evidence for the pathway: by sequence model
